gentisate 5-O-beta-D-xylopyranoside biosynthesis (MetaCyc pathway; reactions matched in BKMS-react)

-  (EC 2.4.1): gentisate + UDP-alpha-D-xylose = gentisate 5-O-beta-D-xylopyranoside + UDP + H+
   note: natural substrates
   ids: MetaCyc RXN18C3-51
Gene names in square brackets are Swiss-Prot proteins with that EC number.